Compound: Confertiflorin
KEGG compound C09374
Also called: (+)-Confertiflorin

[Properties]
* Formula: C17H22O5
* Exact mass: 306.1467
* Mol weight: 306.35

[Classification]
* Phytochemical compounds > Terpenoids > Sesquiterpenoids (C15) > Others

[Cross-references]
* CAS: 17066-70-5
* PubChem: 11565
* KNApSAcK: C00003235
* NIKKAJI: J14.940C
